Candidate Homo sapiens genes, from OCR of the figure and alias matching: WNT7A, KRT15, UHMK1, WNT10A, WNT5B, WNT3A, WNT6, WNT3, WNT7B, WNT1, CTNNB1, WNT8B, WNT10B, NUCB1, WNT16, WNT9A, WNT9B, WNT4, WNT2, WNT11, WNT5A, WNT8A, WNT2B

Paper: Parameter-free methods distinguish Wnt pathway models and guide design of experiments. Adam L. MacLean, et al. Proc Natl Acad Sci U S A. 2015 Mar 3;112(9):2652-2657. PMC4352827
